Pathway: dTTP biosynthesis
Organism: Streptococcus suis (strain 98HAH33)

Class: Pyrimidine metabolism

Member: Thymidylate synthase, gene thyA (SSU98_0834), UniProt A4W0V3, EC 2.1.1.45
  dUMP + (6R)-5,10-methylene-5,6,7,8-tetrahydrofolate = 7,8-dihydrofolate + dTMP [RHEA:12104]
  Location: Cytoplasm
  Function: Catalyzes the reductive methylation of 2'-deoxyuridine-5'-monophosphate (dUMP) to 2'-deoxythymidine-5'-monophosphate (dTMP) while utilizing 5,10-methylenetetrahydrofolate (mTHF) as the methyl donor and reductant in the reaction, yielding dihydrofolate (DHF) as a by-product. This enzymatic reaction provides an intracellular de novo source of dTMP, an essential precursor for DNA biosynthesis.
  Evidence for the pathway: by sequence model
